Operon: yeaR-yoaG
Species: Escherichia coli K-12 MG1655
Database: RegulonDB 14.5
Location: 1879403-1879948, reverse strand
Promoter sequences: the transcription start is the capital letter

Genes in order:
1. yeaR (b1797): DUF1971 domain-containing protein YeaR
2. yoaG (b1796): DUF1869 domain-containing protein YoaG

Transcription units:
- yeaR, yoaG, from promoter yeaRp (sigma70), start -46 from yeaR, sequence gctaaaaagtaaccaataaatggtatttaaaatgcaaattatcaggcgtaccctgaaacgGctggaataaaccgttttcag; activated by NarL-phosphorylated, NarP-phosphorylated; repressed by Fis, NsrR. Weak evidence, PMID 19245365.
